References for The Corynebacterial Porin A (PorA) Family (TC 1.B.34)

Abdali, N., E. Barth, A. Norouzy, R. Schulz, W.M. Nau, U. Kleinekathöfer, A. Tauch, and R. Benz. (2013). Corynebacterium jeikeium jk0268 Constitutes for the 40 Amino Acid Long PorACj, Which Forms a Homooligomeric and Anion-Selective Cell Wall Channel. PLoS One 8: e75651.
Costa-Riu, N., A. Burkovski, R. Krämer, and R. Benz. (2003). PorA represents the major cell wall channel of the Gram-positive bacterium Corynebacterium glutamicum. J. Bacteriol. 185: 4779-4786.
Davis, J.T., P.A. Gale, and R. Quesada. (2020). Advances in anion transport and supramolecular medicinal chemistry. Chem Soc Rev. [Epub: Ahead of Print]
Hünten, P., B. Schiffler, F. Lottspeich, and R. Benz. (2005). PorH, a new channel-forming protein present in the cell wall of Corynebacterium efficiens and Corynebacterium callunae. Microbiology 151: 2429-2438.
Krishnan R, S., R. Satheesan, N. Puthumadathil, K.S. Kumar, P. Jayasree, and K.R. Mahendran. (2019). Autonomously Assembled Synthetic Transmembrane Peptide Pore. J. Am. Chem. Soc. 141: 2949-2959.
Lichtinger, T., F.G. Riess, A. Burkovski, F. Engelbrecht, D. Hesse, H.D. Kratzin, R. Krämer, and R. Benz. (2001). The low-molecular-mass subunit of the cell wall channel of the Gram-positive Corynebacterium glutamicum. Immunological localization, cloning and sequencing of its gene porA. Eur J Biochem 268: 462-469.
Rath, P., O. Saurel, G. Czaplicki, M. Tropis, M. Daffé, A. Ghazi, P. Demange, and A. Milon. (2013). Cord factor (trehalose 6,6'-dimycolate) forms fully stable and non-permeable lipid bilayers required for a functional outer membrane. Biochim. Biophys. Acta. 1828: 2173-2181.
Schiffler, B., E. Barth, M. Daffé, and R. Benz. (2007). Corynebacterium diphtheriae: identification and characterization of a channel-forming protein in the cell wall. J. Bacteriol. 189: 7709-7719.